MNXR207062: reaction in the MetaNetX namespace

Reaction: UDP-3-O-[(3R)-3-hydroxytetradecanoyl]-alpha-D-glucosamine + (R)-3-Hydroxytetradecanoyl-[acyl-carrier protein] = acyl carrier protein + UDP-2,3-bis(3-hydroxytetradecanoyl)glucosamine
Not balanced or not checked.

The same reaction in each source database:
- VMH U23GAAT: (R)-3-Hydroxytetradecanoyl-[acyl-carrier protein] + UDP-3-O-(3-hydroxytetradecanoyl)-D-glucosamine => h + acyl carrier protein + UDP-2,3-bis(3-hydroxytetradecanoyl)glucosamine
